GTPBP4 (GTP binding protein 4)
Signalling relations curated in SPIKE. Organism: Homo sapiens.

- Interacts with: EIF6 (Y2H) [PMID 17145710, 17353931]; CSNK2B (IP) [PMID 16713569]; NF2 (IP) [PMID 17210637]; LYAR (IP) [PMID 17353931]; PINX1 (IP) [PMID 17353931]